1-(9Z-octadecenoyl)-2-hexadecanoyl-3-O-beta-D-galactosyl-sn-glycerol (cpd24372) in ModelSEED biochemistry

formula C43H80O10, charge 0, mass 756.0; SMILES CCCCCCCC/C=C\CCCCCCCC(=O)OC[C@H](CO[C@@H]1O[C@H](CO)[C@H](O)[C@H](O)[C@H]1O)OC(=O)CCCCCCCCCCCCCCC; InChIKey JBZBYHKCRFIXBI-OTVPKONDSA-N

Synonyms: 1-(9Z-octadecenoyl)-2-hexadecanoyl-3-beta-D-galactosyl-sn-glycerol; 1-18:1-2-16:0-monogalactosyldiacylglycerol; 1-oleoyl-2-palmitoyl-3-beta-D-galactosyl-sn-glycerol; 18:1-16:0-MGDG

MetaCyc CPD-2187; ChEBI 90507

Formed in:
- 1-(9Z-octadecenoyl)-2-hexadecanoyl-3-O-beta-D-galactosyl-sn-glycerol [inside] <=> 1-(9Z-octadecenoyl)-2-hexadecanoyl-3-O-beta-D-galactosyl-sn-glycerol [outside] (rxn32763)
- UDP-D-galactopyranose + 1-oleoyl-2-palmitoyl-glycerol <=> UDP + H+ + 1-(9Z-octadecenoyl)-2-hexadecanoyl-3-O-beta-D-galactosyl-sn-glycerol (rxn44722, EC 2.4.1.46)
Consumed in:
- UDP-galactose + 1-(9Z-octadecenoyl)-2-hexadecanoyl-3-O-beta-D-galactosyl-sn-glycerol <=> UDP + H+ + 1-18:1-2-16:0-digalactosyldiacylglycerol (rxn22688, EC 2.4.1.241)
- 1-(9Z-octadecenoyl)-2-hexadecanoyl-3-O-beta-D-galactosyl-sn-glycerol <=> 2 H+ + 1-(9Z-octadecenoyl)-2-(7Z-hexadecenoyl)-3-O-beta-D-galactosyl-sn-glycerol, (rxn23728, EC 1.14.99.-)
- 1-(9Z-octadecenoyl)-2-hexadecanoyl-3-O-beta-D-galactosyl-sn-glycerol <=> 2 H+ + 1-(9Z,12Z-octadecadienoyl)-2-hexadecanoyl-3-O-beta-D-galactosyl-sn-glycerol (rxn24761, EC 1.14.99.-)
- 1-(9Z-octadecenoyl)-2-hexadecanoyl-3-O-beta-D-galactosyl-sn-glycerol + UDP-D-galactopyranose <=> UDP + H+ + 1-18:1-2-16:0-digalactosyldiacylglycerol (rxn37715, EC 2.4.1.241)
- UDP-galactose + 1-(9Z-octadecenoyl)-2-hexadecanoyl-3-O-beta-D-galactosyl-sn-glycerol <=> UDP + 3 H+ + 1-18:2-2-16:0-digalactosyldiacylglycerol (rxn38912, EC 2.4.1.241)
- UDP-galactose + 1-(9Z-octadecenoyl)-2-hexadecanoyl-3-O-beta-D-galactosyl-sn-glycerol <=> UDP + 5 H+ + 1-18:3-2-16:0-digalactosyldiacylglycerol (rxn38913, EC 2.4.1.241)
- UDP-galactose + 1-(9Z-octadecenoyl)-2-hexadecanoyl-3-O-beta-D-galactosyl-sn-glycerol <=> UDP + 3 H+ + 1-16:0-2-18:2-digalactosyldiacylglycerol (rxn38914, EC 2.4.1.241)
- UDP-galactose + 1-(9Z-octadecenoyl)-2-hexadecanoyl-3-O-beta-D-galactosyl-sn-glycerol <=> UDP + 5 H+ + 1-16:0-2-18:3-digalactosyldiacylglycerol (rxn38915, EC 2.4.1.241)
- O2 + 2 H+ + 1-(9Z-octadecenoyl)-2-hexadecanoyl-3-O-beta-D-galactosyl-sn-glycerol + 2 Reduced-ferredoxins <=> 2 H2O + 1-(9Z-octadecenoyl)-2-(7Z-hexadecenoyl)-3-O-beta-D-galactosyl-sn-glycerol, + 2 Oxidized-ferredoxins (rxn42502)
- O2 + 2 H+ + 1-(9Z-octadecenoyl)-2-hexadecanoyl-3-O-beta-D-galactosyl-sn-glycerol + 2 Reduced-ferredoxins <=> 2 H2O + 1-(9Z,12Z-octadecadienoyl)-2-hexadecanoyl-3-O-beta-D-galactosyl-sn-glycerol + 2 Oxidized-ferredoxins (rxn43467)
- H2O + 1-(9Z-octadecenoyl)-2-hexadecanoyl-3-O-beta-D-galactosyl-sn-glycerol => H+ + Oleate + 2-hexadecanoyl-3-O-beta-D-galactosyl-sn-glycerol (rxn47554)